Pathway figure: Distinct glycosyltransferases synthesize E-selectin ligands in human vs. mouse leukocytes
Paper: Distinct glycosyltransferases synthesize E-selectin ligands in human vs. mouse leukocytes. Nandini Mondal, et al. Cell Adh Migr. 2013 May 1;7(3):288-292. PMC3711995, F2

Caption: Figure 2. Selectin ligand biosynthetic pathway on PSGL-1: A core-2 O-glycan carrying the sLeX tetrasaccharide is expressed at the N-terminus of PSGL-1. This is synthesized in the Golgi by the action of various glycosyltransferases (GlycoTs).
